beta-Naphthoflavone
Ursus maritimus, Comparative Toxicogenomics Database, MeSH D019324

Beta-Naphthoflavone results in increased activity of protein:
- NR1I2 (PMID 25680588)
